EC 2.6.1.B21: (R)-amine:2-oxo acid transaminase (BRENDA) (part 1 of 2)
BRENDA pathways: alanine metabolism; isoleucine metabolism; valine metabolism
KEGG pathways: Biosynthesis of secondary metabolites; Glucosinolate biosynthesis; Pantothenate and CoA biosynthesis; Valine, leucine and isoleucine biosynthesis; Valine, leucine and isoleucine degradation
MetaCyc pathways: L-alanine biosynthesis I; L-isoleucine biosynthesis I (from threonine); L-isoleucine biosynthesis II; L-isoleucine biosynthesis III; L-isoleucine biosynthesis IV; L-isoleucine biosynthesis V; L-isoleucine degradation I; L-isoleucine degradation II; L-isoleucine degradation III (oxidative Stickland reaction); L-valine biosynthesis; L-valine degradation I; L-valine degradation II; L-valine degradation III (oxidative Stickland reaction); anteiso-branched-chain fatty acid biosynthesis; even iso-branched-chain fatty acid biosynthesis

Protein:
- Bacillus sp. YM-1, Arthrobacter sp., Ruegeria sp. TM1040 [Voss 2020, Han 2018, Weiss 2017]
- ATEG_10023 (Q0C8G1); Aspergillus terreus, Aspergillus terreus FGSC A1156, Aspergillus terreus NIH 2624 [Chen 2019]
- ilvE (A0A1B1L2T7) (ilvE (A0A1B1L2T7): serovar berliner ATCC 10792); Bacillus thuringiensis [Kim 2018]
- ilvE (D0LR31); Haliangium ochraceum, Haliangium ochraceum DSM 14365, Haliangium ochraceum JCM 11303, Haliangium ochraceum SMP-2 [Zeifman 2019, Bezsudnova 2018]
- ilvE (E6TUA8); Evansella cellulosilytica, Evansella cellulosilytica ATCC 21833, Evansella cellulosilytica DSM 2522, Evansella cellulosilytica FERM P-1141, Evansella cellulosilytica JCM 9156, Evansella cellulosilytica N-4 [Kim 2018]
- pabC (A4FQE5); Saccharopolyspora erythraea, Saccharopolyspora erythraea ATCC 11635, Saccharopolyspora erythraea DSM 40517, Saccharopolyspora erythraea JCM 4748, Saccharopolyspora erythraea NBRC 13426, Saccharopolyspora erythraea NCIMB 8594, Saccharopolyspora erythraea NRRL 2338 [Kim 2018]

Reaction and mechanism:
- (R)-alpha-methylbenzylamine + 2-oxo acid = acetophenone + L-amino acid (first transaminase half-reaction via internal aldimine, external aldimine, ketimine, and pyridoxamine (PMP)-bound form); Haliangium ochraceum [Zeifman 2019]

Natural substrates and products:
- (R)-alpha-methylbenzylamine + pyruvate <=> acetophenone + D-alanine; Saccharopolyspora erythraea, Bacillus thuringiensis, Evansella cellulosilytica, Evansella cellulosilytica FERM P-1141, Evansella cellulosilytica ATCC 21833, Evansella cellulosilytica DSM 2522, Evansella cellulosilytica JCM 9156, Evansella cellulosilytica N-4 [Kim 2018]
- (R)-alpha-methylbenzylamine + pyruvate <=> acetophenone + L-alanine; Arthrobacter sp. [Han 2018]

Substrates and products:
- (R)-amination mediated by (R)-specific omega-transaminases generally requires costly D-alanine in excess to obtain the desired chiral amines in high yield. A one-pot, trienzymatic cascade comprising an (R)-specific omega-transaminase, an amine dehydrogenase, and a formate dehydrogenase is developed for the economical and ecofriendly synthesis of (R)-chiral amines. Using inexpensive ammonium formate as the sole sacrificial agent, the established cascade system enables efficient omega-transaminase-mediated (R)-amination of various ketones, with high conversions and excellent enantiomeric excess (over 99%), water and CO2 are the only waste products. The wild-type enzyme shows broad substrate specificity and enantioselectivity. Cascade reaction, overview; Aspergillus terreus, Aspergillus terreus NIH 2624, Aspergillus terreus FGSC A1156 [Chen 2019]
- besides R-omegaAT activity, the enzyme R-omegaAT_Bcel also possesses BCAT (EC 2.6.1.42) activity. The enzyme shows no activity with (S)-alpha-methylbenzylamine. Enzyme R-omegaAT_Bcel shows very low R-omegaAT activity. The enzyme does not show any D-alanine aminotransferase (DAT, EC 2.6.1.21) activity; Evansella cellulosilytica, Evansella cellulosilytica FERM P-1141, Evansella cellulosilytica ATCC 21833, Evansella cellulosilytica DSM 2522, Evansella cellulosilytica JCM 9156, Evansella cellulosilytica N-4 [Kim 2018]
- besides R-omegaAT activity, the enzyme R-omegaAT_Bthu also possesses BCAT (EC 2.6.1.42) activity. The enzyme shows no activity with (S)-alpha-methylbenzylamine. Enzyme R-omegaAT_Bthu shows very low R-omegaAT activity. The enzyme does not show any D-alanine aminotransferase (DAT, EC 2.6.1.21) activity; Bacillus thuringiensis [Kim 2018]
- besides R-omegaAT activity, the enzyme R-omegaAT_Sery also possesses D-alanine aminotransferase (DAT, EC 2.6.1.21) activity. The enzyme shows no activity with (S)-alpha-methylbenzylamine. No BCAT activity (EC 2.6.1.42) is observed for enzyme R-omegaAT_Sery, no activity with L-leucine; Saccharopolyspora erythraea, Saccharopolyspora erythraea ATCC 11635, Saccharopolyspora erythraea NBRC 13426, Saccharopolyspora erythraea JCM 4748, Saccharopolyspora erythraea NRRL 2338, Saccharopolyspora erythraea NCIMB 8594, Saccharopolyspora erythraea DSM 40517 [Kim 2018]
- developed of a deracemization method for production of D-amino acids using L-alanine dehydrogenase (AlaDH), D-selective omega-transaminase (omega-TA) ARTAmut, and NADH oxidase (NOX). Unwanted L-amino acid in the racemic mixture is converted to a D-form after two consecutive reactions catalyzed by AlaDH and ARTA mut, leading to complete deracemization or enantioenrichment depending on the substrate specificity of the two enzymes, reaction cascade and method evaluation, overview; Arthrobacter sp. [Han 2018]
- engineered ATAs perform asymmetric synthesis of the respective R-amine with high conversions by using either alanine or isopropylamine as amine donor. Asymmetric synthesis of (R)-2,2-dimethyl-1-phenylpropan-1-amine by amino group transfer to 2,2-dimethyl-1-phenyl-propan-1-one catalyzed by ATAs. Isopropylamine or alanine serve as the amine donors. Analysis of specific activities of Rsp-ATA mutant variants towards rac-amine 2,2-dimethyl-1-phenylpropan-1-amine. Enzyme-ligand interaction analysis, overview; Ruegeria sp. TM1040 [Weiss 2017]
- enzyme Hoch3033 is a transaminases with a n enzyme with mixed type of activity showing branched-chain amino acid amintransferase activity (EC 2.6.1.42) and (R)-amine:pyruvate transaminase (EC 2.6.1). The mixed type of activity of Hoch3033 is implemented within the BCAT-like active site, but in the active site of Hoch3033, substitutions of specificity-determining residues, that are important for substrate binding in canonical BCATs, are observed. In the standard assay, the specific activity towards (S)-alpha-methylbenzylamine (S-MBA) is only 0.32% of the activity towards R-MBA. A much lower value of activity is obtained with (R)-alpha-ethylbenzylamine (R-EtBA), the closest homologue of R-MBA. No activity towards S-EtBA is observed. Substrate specificity overview; Haliangium ochraceum [Zeifman 2019]
- no activity with 2-oxoglutarate and with beta-Ala and D-Ala. The deamination of L-Leu and L-Ile by the transaminase from Haliangium ochraceum is observed only in half-reactions. Reaction mechanisms; Haliangium ochraceum, Haliangium ochraceum JCM 11303, Haliangium ochraceum DSM 14365, Haliangium ochraceum SMP-2 [Bezsudnova 2018]
- the bifunctional transaminase from myxobacterium Haliangium ochraceum, encoded by gene Hoch3033, is active towards keto analogues of branched-chain amino acids (specific substrates for BCATs, EC 2.6.1.42) and (R)-alpha-methylbenzylamine (specific substrate for (R)-amine:pyruvate transaminases, EC 2.6.1.B21). The enzyme shows no activity with (S)-2-methylbenzylamine, 2-amino-5-methylhexane, 1-methyl-3-phenyl-propylamine, (R)-2-aminohexane, D-alanine, L-beta-leucine, and beta-alanine; Haliangium ochraceum [Zeifman 2019]
- the forward reaction is preferred. Enzyme R-omegaAT_Bthu mainly possesses BCAT activity (EC 2.6.1.42). No activity with (S)-alpha-methylbenzylamine and D-alanine; Bacillus thuringiensis [Kim 2018]
- the forward reaction is preferred. Enzyme R-omegaAT_Sery mainly possesses BCAT activity (EC 2.6.1.42). No activity with (S)-alpha-methylbenzylamine and D-alanine; Evansella cellulosilytica, Evansella cellulosilytica FERM P-1141, Evansella cellulosilytica ATCC 21833, Evansella cellulosilytica DSM 2522, Evansella cellulosilytica JCM 9156, Evansella cellulosilytica N-4 [Kim 2018]
- the forward reaction is preferred. Enzyme R-omegaAT_Sery mainly possesses DAT activity (EC 2.6.1.21). No activity with (S)-alpha-methylbenzylamine and L-leucine; Saccharopolyspora erythraea [Kim 2018]
- (R)-1-phenylethylamine + 2-oxoisocaproate <=> acetophenone + D-leucine; Bacillus sp. YM-1 [Voss 2020]
- (R)-1-phenylethylamine + 3-methyl-2-oxovalerate <=> acetophenone + L-isoleucine (the enzyme is active towards (R)-PEA and not active towards (S)-PEA); Haliangium ochraceum, Haliangium ochraceum JCM 11303, Haliangium ochraceum DSM 14365, Haliangium ochraceum SMP-2 [Bezsudnova 2018]
- (R)-1-phenylethylamine + pyruvate <=> acetophenone + D-alanine; Bacillus sp. YM-1 [Voss 2020]
- (R)-alpha-ethylbenzylamine + 3-methyl-2-oxovalerate <=> alpha-ethylbenzaldehyde + L-isoleucine (reaction of (R)-amine:pyruvate transaminase, EC 2.6.1.B21); Haliangium ochraceum [Zeifman 2019]
- (R)-alpha-ethylbenzylamine + pyruvate <=> alpha-ethylbenzaldehyde + D-alanine (R-EtBA); Haliangium ochraceum [Zeifman 2019]
- (R)-alpha-methylbenzylamine + 2-oxobutyrate <=> acetophenone + L-alpha-aminobutyric acid; Haliangium ochraceum [Zeifman 2019]
- (R)-alpha-methylbenzylamine + 2-oxoglutarate <=> acetophenone + D-glutamate; Saccharopolyspora erythraea, Bacillus thuringiensis, Evansella cellulosilytica, Evansella cellulosilytica FERM P-1141, Evansella cellulosilytica ATCC 21833, Evansella cellulosilytica DSM 2522, Evansella cellulosilytica JCM 9156, Evansella cellulosilytica N-4 [Kim 2018]
- (R)-alpha-methylbenzylamine + 2-oxoglutarate <=> acetophenone + D-glutamate (low activity); Saccharopolyspora erythraea, Saccharopolyspora erythraea ATCC 11635, Saccharopolyspora erythraea NBRC 13426, Saccharopolyspora erythraea JCM 4748, Saccharopolyspora erythraea NRRL 2338, Saccharopolyspora erythraea NCIMB 8594, Saccharopolyspora erythraea DSM 40517 [Kim 2018]
- (R)-alpha-methylbenzylamine + 2-oxoglutarate <=> acetophenone + D-glutamate (very low activity); Evansella cellulosilytica, Bacillus thuringiensis [Kim 2018]
- (R)-alpha-methylbenzylamine + 2-oxoglutarate <=> acetophenone + L-glutamate; Haliangium ochraceum [Zeifman 2019]
- (R)-alpha-methylbenzylamine + 2-oxoglutarate <=> acetophenone + L-glutamate (reaction of (R)-amine:pyruvate transaminase, EC 2.6.1.B21); Haliangium ochraceum [Zeifman 2019]
- (R)-alpha-methylbenzylamine + 2-oxohexanoate <=> acetophenone + L-norleucine; Haliangium ochraceum [Zeifman 2019]
- (R)-alpha-methylbenzylamine + 2-oxovalerate <=> acetophenone + L-norvaline; Haliangium ochraceum [Zeifman 2019]
- (R)-alpha-methylbenzylamine + 3-methyl-2-oxobutyrate <=> acetophenone + L-valine; Haliangium ochraceum [Zeifman 2019]
- (R)-alpha-methylbenzylamine + 3-methyl-2-oxovalerate <=> acetophenone + D-isoleucine; Haliangium ochraceum [Zeifman 2019]
- (R)-alpha-methylbenzylamine + 3-methyl-2-oxovalerate <=> acetophenone + L-isoleucine; Haliangium ochraceum [Zeifman 2019]
- (R)-alpha-methylbenzylamine + 3-methyl-2-oxovalerate <=> acetophenone + L-isoleucine (reaction of (R)-amine:pyruvate transaminase, EC 2.6.1.B21); Haliangium ochraceum [Zeifman 2019]
- (R)-alpha-methylbenzylamine + 4-methyl-2-oxovalerate <=> acetophenone + L-leucine; Haliangium ochraceum [Zeifman 2019]
- (R)-alpha-methylbenzylamine + pyruvate <=> acetophenone + D-alanine; Saccharopolyspora erythraea ATCC 11635, Saccharopolyspora erythraea NBRC 13426, Saccharopolyspora erythraea JCM 4748, Saccharopolyspora erythraea NRRL 2338, Saccharopolyspora erythraea NCIMB 8594, Saccharopolyspora erythraea DSM 40517 [Kim 2018]
- (R)-alpha-methylbenzylamine + pyruvate <=> acetophenone + D-alanine (R-MBA, specific substrate for (R)-amine:pyruvate transaminases); Haliangium ochraceum [Zeifman 2019]
- (R)-alpha-methylbenzylamine + pyruvate <=> acetophenone + D-alanine (the enzyme prefers pyruvate as the amino acceptor); Evansella cellulosilytica, Bacillus thuringiensis [Kim 2018]
- (R)-alpha-methylbenzylamine + pyruvate <=> acetophenone + L-alanine (isopropylamine is one of the preferred amino donors for omega-TA); Arthrobacter sp. [Han 2018]
- 2,2-dimethyl-1-phenyl-propan-1-one + isopropylamine <=> (R)-2,2-dimethyl-1-phenylpropan-1-amine + acetone (the conversion by all active enzyme mutants lays between 22 and 71% with isopropylamine as amine donor, with enantiomeric excess above 99%, low activity); Ruegeria sp. TM1040 [Weiss 2017]
- 2,2-dimethyl-1-phenyl-propan-1-one + L-alanine <=> (R)-2,2-dimethyl-1-phenylpropan-1-amine + pyruvate (the conversion by all active enzyme mutants is complete with L-alanine as amine donor, with enantiomeric excess above 99%); Ruegeria sp. TM1040 [Weiss 2017]
- 2-oxo-4-hydroxybutyrate + isopropylamine <=> D-homoserine + acetone (low activity, 6% activity compared to pyruvate); Arthrobacter sp. [Han 2018]
- 2-oxo-hexanoate + isopropylamine <=> D-norleucine + acetone (low activity, 2% activity compared to pyruvate); Arthrobacter sp. [Han 2018]
- 2-oxobutyrate + isopropylamine <=> D-2-aminobutyrate + acetone (33% activity compared to pyruvate); Arthrobacter sp. [Han 2018]
- 2-oxohexanoate + L-glutamate <=> norleucine + 2-oxoglutarate (reaction of branched-chain amino acid transaminase, EC 2.6.1.42); Haliangium ochraceum [Zeifman 2019]
- 2-oxovalerate + isopropylamine <=> D-2-amino-pentanoate + acetone (low activity, 2% activity with 2b compared to pyruvate); Arthrobacter sp. [Han 2018]
- D-alanine + 2-oxoglutarate <=> pyruvate + D-glutamate; Saccharopolyspora erythraea [Kim 2018]
- D-alanine + 2-oxoglutarate <=> pyruvate + D-glutamate (very low activity, reaction of EC 2.6.1.21); Saccharopolyspora erythraea, Saccharopolyspora erythraea ATCC 11635, Saccharopolyspora erythraea NBRC 13426, Saccharopolyspora erythraea JCM 4748, Saccharopolyspora erythraea NRRL 2338, Saccharopolyspora erythraea NCIMB 8594, Saccharopolyspora erythraea DSM 40517 [Kim 2018]
- L-alanine + 2-oxoglutarate <=> pyruvate + L-glutamate (reaction of branched-chain amino acid transaminase, EC 2.6.1.42); Haliangium ochraceum [Zeifman 2019]
- L-isoleucine + 2-oxoglutarate <=> 3-methyl-2-oxopentanoate + L-glutamate (reaction of branched-chain amino acid transaminase, EC 2.6.1.42); Haliangium ochraceum [Zeifman 2019]
- L-leucine + 2-oxoglutarate <=> 4-methyl-2-oxopentanoate + D-glutamate (reaction of EC 2.6.1.42); Bacillus thuringiensis, Evansella cellulosilytica, Evansella cellulosilytica FERM P-1141, Evansella cellulosilytica ATCC 21833, Evansella cellulosilytica DSM 2522, Evansella cellulosilytica JCM 9156, Evansella cellulosilytica N-4 [Kim 2018]
- L-leucine + 2-oxoglutarate <=> 4-methyl-2-oxopentanoate + L-glutamate (reaction of EC 2.6.1.42); Evansella cellulosilytica, Bacillus thuringiensis [Kim 2018]
- L-leucine + 2-oxoglutarate <=> 4-methyl-2-oxopentanoate + L-glutamate (reaction of branched-chain amino acid transaminase, EC 2.6.1.42); Haliangium ochraceum [Zeifman 2019]
- L-valine + 2-oxoglutarate <=> 3-methyl-2-oxobutanoate + L-glutamate (reaction of branched-chain amino acid transaminase, EC 2.6.1.42); Haliangium ochraceum [Zeifman 2019]
- norvaline + 2-oxoglutarate <=> 2-oxovalerate + L-glutamate (reaction of branched-chain amino acid transaminase, EC 2.6.1.42); Haliangium ochraceum [Zeifman 2019]
- pyruvate + isopropylamine <=> D-alanine + acetone; Arthrobacter sp. [Han 2018]
- rac-2,2-dimethyl-1-phenylpropan-1-amine + pyruvate <=> 2,2-dimethyl-1-phenyl-propan-1-one + L-alanine; Ruegeria sp. TM1040 [Weiss 2017]

Cofactors:
- pyridoxal 5'-phosphate; Bacillus sp. YM-1, Saccharopolyspora erythraea, Bacillus thuringiensis, Evansella cellulosilytica, Aspergillus terreus [Voss 2020, Kim 2018, Chen 2019]
- pyridoxal 5'-phosphate (PLP); Haliangium ochraceum [Bezsudnova 2018]
- pyridoxal 5'-phosphate (PLP, dependent on); Haliangium ochraceum, Arthrobacter sp., Ruegeria sp. TM1040, Evansella cellulosilytica, Bacillus thuringiensis, Saccharopolyspora erythraea [Zeifman 2019, Han 2018, Weiss 2017, Kim 2018]

Metals and ions:
- NaCl (the enzyme shows tolerance to high salt concentrations up to 2 M NaCl. Addition of up to 400 mM NaCl in the reaction mixture results in a slight increase in the activity of enzyme Hoch3033); Haliangium ochraceum [Zeifman 2019]
- NaCl (the enzyme shows tolerance to high salt concentrations, up to 2 M NaCl); Haliangium ochraceum [Zeifman 2019]

Inhibitors (-):
- acetonitril (over 90% inhibition at 20-30%; strong inhibition at 20-30%); Haliangium ochraceum [Zeifman 2019]
- DMSO (40% inhibition at 20%, 70% inhibition at 30%; slight to moderate inhibition at 20-30%); Haliangium ochraceum [Zeifman 2019]
- methanol (65% inhibition at 20%, 85% inhibition at 30%; moderate inhibition at 20-30%); Haliangium ochraceum [Zeifman 2019]

KM:
- Michaelis-Menten steady-state kinetics of the first half-reaction; Haliangium ochraceum [Zeifman 2019]
- steady-state kinetics; Haliangium ochraceum [Zeifman 2019]
- 0.55 mM for 3-methyl-2-oxovalerate (pH 10.0, 40°C); Haliangium ochraceum [Zeifman 2019]
- 0.55 mM for 3-methyl-2-oxovalerate (recombinant enzyme, pH 10.0, 40°C, with (R)-alpha-methylbenzylamine); Haliangium ochraceum [Zeifman 2019]
- 10.4 mM for (R)-alpha-ethylbenzylamine (pH 10.0, 40°C); Haliangium ochraceum [Zeifman 2019]
- 11.8 mM for (R)-1-phenylethylamine (pH 9.0, 40°C, recombinant enzyme, with 3-methyl-2-oxovalerate); Haliangium ochraceum [Bezsudnova 2018]
- 11.8 mM for (R)-alpha-methylbenzylamine (pH 10.0, 40°C, with 1.5 mM 3-methyl-2-oxovalerate); Haliangium ochraceum [Zeifman 2019]
- 11.8 mM for (R)-alpha-methylbenzylamine (recombinant enzyme, pH 9.0, 40°C, with 3-methyl-2-oxovalerate); Haliangium ochraceum [Zeifman 2019]
- 2-3 mM for (R)-alpha-methylbenzylamine (pH 10.0, 40°C, with 2-oxoglutarate); Haliangium ochraceum [Zeifman 2019]
- 6 mM for (R)-alpha-methylbenzylamine (pH 10.0, 40°C, with 5 mM 3-methyl-2-oxovalerate); Haliangium ochraceum [Zeifman 2019]
- 6 mM for (R)-alpha-methylbenzylamine (recombinant enzyme, pH 10.0, 40°C, with 3-methyl-2-oxovalerate); Haliangium ochraceum [Zeifman 2019]

kcat:
- 0.0113 s-1 for (R)-alpha-ethylbenzylamine (pH 10.0, 40°C, with 2-oxoglutarate); Haliangium ochraceum [Zeifman 2019]
- 0.15 s-1 for 3-methyl-2-oxovalerate (pH 10.0, 40°C); Haliangium ochraceum [Zeifman 2019]
- 0.15 s-1 for 3-methyl-2-oxovalerate (recombinant enzyme, pH 10.0, 40°C, with (R)-alpha-methylbenzylamine); Haliangium ochraceum [Zeifman 2019]
- 0.19 s-1 for (R)-1-phenylethylamine (pH 9.0, 40°C, recombinant enzyme, with 3-methyl-2-oxovalerate); Haliangium ochraceum [Bezsudnova 2018]
- 0.19 s-1 for (R)-alpha-methylbenzylamine (pH 10.0, 40°C, with 1.5 mM 3-methyl-2-oxovalerate); Haliangium ochraceum [Zeifman 2019]
- 0.19 s-1 for (R)-alpha-methylbenzylamine (recombinant enzyme, pH 9.0, 40°C, with 3-methyl-2-oxovalerate); Haliangium ochraceum [Zeifman 2019]
- 0.22 s-1 for (R)-alpha-methylbenzylamine (pH 10.0, 40°C, with 5 mM 3-methyl-2-oxovalerate); Haliangium ochraceum [Zeifman 2019]
- 0.22 s-1 for (R)-alpha-methylbenzylamine (recombinant enzyme, pH 10.0, 40°C, with 3-methyl-2-oxovalerate); Haliangium ochraceum [Zeifman 2019]
- 0.23 s-1 for (R)-alpha-methylbenzylamine (pH 10.0, 40°C, with 2-oxoglutarate); Haliangium ochraceum [Zeifman 2019]

kcat/KM:
- 0.0011 mM-1 s-1 for (R)-alpha-ethylbenzylamine (pH 10.0, 40°C, with 2-oxoglutarate); Haliangium ochraceum [Zeifman 2019]
- 0.01 mM-1 s-1 for (R)-alpha-methylbenzylamine (pH 10.0, 40°C, with 2-oxoglutarate); Haliangium ochraceum [Zeifman 2019]
- 0.016 mM-1 s-1 for (R)-1-phenylethylamine (pH 9.0, 40°C, recombinant enzyme, with 3-methyl-2-oxovalerate); Haliangium ochraceum [Bezsudnova 2018]
- 0.016 mM-1 s-1 for (R)-alpha-methylbenzylamine (pH 10.0, 40°C, with 1.5 mM 3-methyl-2-oxovalerate); Haliangium ochraceum [Zeifman 2019]
- 0.016 mM-1 s-1 for (R)-alpha-methylbenzylamine (recombinant enzyme, pH 9.0, 40°C, with 3-methyl-2-oxovalerate); Haliangium ochraceum [Zeifman 2019]
- 0.037 mM-1 s-1 for (R)-alpha-methylbenzylamine (pH 10.0, 40°C, with 5 mM 3-methyl-2-oxovalerate); Haliangium ochraceum [Zeifman 2019]
- 0.037 mM-1 s-1 for (R)-alpha-methylbenzylamine (recombinant enzyme, pH 10.0, 40°C, with 3-methyl-2-oxovalerate); Haliangium ochraceum [Zeifman 2019]
- 0.27 mM-1 s-1 for 3-methyl-2-oxovalerate (pH 10.0, 40°C); Haliangium ochraceum [Zeifman 2019]
- 0.27 mM-1 s-1 for 3-methyl-2-oxovalerate (recombinant enzyme, pH 10.0, 40°C, with (R)-alpha-methylbenzylamine); Haliangium ochraceum [Zeifman 2019]

Specific activity:
- 0.000087 µmol/min/mg (purified recombinant enzyme, pH 7.0, temperature not specified in the publication, substrates (R)-alpha-methylbenzylamine and 2-oxoglutarate); Bacillus thuringiensis [Kim 2018]
- 0.000087 µmol/min/mg (purified recombinant enzyme, substrates (R)-alpha-methylbenzylamine and 2-oxoglutarate, pH and temperature not specified in the publication); Bacillus thuringiensis [Kim 2018]
- 0.00022 µmol/min/mg (purified recombinant enzyme, pH 7.0, temperature not specified in the publication, substrates (R)-alpha-methylbenzylamine and pyruvate); Bacillus thuringiensis [Kim 2018]
- 0.00022 µmol/min/mg (purified recombinant enzyme, substrates (R)-alpha-methylbenzylamine and pyruvate, pH and temperature not specified in the publication); Bacillus thuringiensis [Kim 2018]
- 0.00027 µmol/min/mg (purified recombinant enzyme, pH 7.0, temperature not specified in the publication, substrates (R)-alpha-methylbenzylamine and 2-oxoglutarate); Evansella cellulosilytica [Kim 2018]
- 0.00027 µmol/min/mg (purified recombinant enzyme, substrates (R)-alpha-methylbenzylamine and 2-oxoglutarate, pH and temperature not specified in the publication); Evansella cellulosilytica [Kim 2018]
- 0.00042 µmol/min/mg (purified recombinant enzyme, pH 7.0, temperature not specified in the publication, substrates (R)-alpha-methylbenzylamine and pyruvate); Evansella cellulosilytica [Kim 2018]
- 0.00042 µmol/min/mg (purified recombinant enzyme, substrates (R)-alpha-methylbenzylamine and pyruvate, pH and temperature not specified in the publication); Evansella cellulosilytica [Kim 2018]
- 0.0014 µmol/min/mg (purified recombinant enzyme, pH 7.0, temperature not specified in the publication, substrates L-leucine and 2-oxoglutarate); Evansella cellulosilytica [Kim 2018]
- 0.0014 µmol/min/mg (purified recombinant enzyme, substrates L-leucine and 2-oxoglutarate, pH and temperature not specified in the publication); Evansella cellulosilytica [Kim 2018]
- 0.0015 µmol/min/mg (purified recombinant enzyme, pH 7.0, temperature not specified in the publication, substrates L-leucine and 2-oxoglutarate); Bacillus thuringiensis [Kim 2018]
- 0.0015 µmol/min/mg (purified recombinant enzyme, substrates L-leucine and 2-oxoglutarate, pH and temperature not specified in the publication); Bacillus thuringiensis [Kim 2018]
- 0.003 µmol/min/mg (purified recombinant enzyme, pH 7.0, temperature not specified in the publication, substrates D-alanine and 2-oxoglutarate); Saccharopolyspora erythraea [Kim 2018]
- 0.003 µmol/min/mg (purified recombinant enzyme, substrates D-alanine and 2-oxoglutarate, pH and temperature not specified in the publication); Saccharopolyspora erythraea [Kim 2018]
- 0.0042 µmol/min/mg (purified enzyme, pH 10.0, 40°C, substrate 2-oxoglutarate); Haliangium ochraceum [Zeifman 2019]
- 0.0042 µmol/min/mg (purified recombinant enzyme, pH 10.0, 40°C, substrate (R)-alpha-methylbenzylamine and 2-oxoglutarate); Haliangium ochraceum [Zeifman 2019]
- 0.0065 µmol/min/mg (pH 8.0, 30°C, substrate rac-2,2-dimethyl-1-phenylpropan-1-amine, mutant Y59W/Y87V/T231A); Ruegeria sp. TM1040 [Weiss 2017]
- 0.007 µmol/min/mg (purified enzyme, pH 10.0, 40°C, substrate pyruvate); Haliangium ochraceum [Zeifman 2019]
- 0.007 µmol/min/mg (purified recombinant enzyme, pH 10.0, 40°C, substrate (R)-alpha-methylbenzylamine and pyruvate); Haliangium ochraceum [Zeifman 2019]
- 0.007 µmol/min/mg (purified recombinant enzyme, pH 8.0, 40°C, substrates (R)-1-phenylethylamine and 3-methyl-3-oxovalerate); Haliangium ochraceum [Bezsudnova 2018]
- 0.008 µmol/min/mg (pH 9.0, 30°C, substrate (R)-1-phenylethylamine, recombinant enzyme mutant Y31F); Bacillus sp. YM-1 [Voss 2020]
- 0.0115 µmol/min/mg (pH 8.0, 30°C, substrate rac-2,2-dimethyl-1-phenylpropan-1-amine, mutant Y59W/Y87L/T231A); Ruegeria sp. TM1040 [Weiss 2017]
- 0.012 µmol/min/mg (pH 9.0, 30°C, substrate (R)-1-phenylethylamine, recombinant enzyme mutant Y88E); Bacillus sp. YM-1 [Voss 2020]
- 0.013 µmol/min/mg (purified recombinant enzyme, pH 10.0, 40°C, substrate (R)-alpha-ethylbenzylamine and 3-methyl-2-oxovalerate); Haliangium ochraceum [Zeifman 2019]
- 0.0183 µmol/min/mg (pH 9.0, 30°C, substrate (R)-1-phenylethylamine, recombinant enzyme mutant M2-4); Bacillus sp. YM-1 [Voss 2020]
- 0.019 µmol/min/mg (pH 8.0, 30°C, substrate rac-2,2-dimethyl-1-phenylpropan-1-amine, mutant Y59W/Y87L/T231A/L382M); Ruegeria sp. TM1040 [Weiss 2017]
- 0.025 µmol/min/mg (purified enzyme, pH 10.0, 40°C, substrate 2-oxobutyrate); Haliangium ochraceum [Zeifman 2019]
- 0.025 µmol/min/mg (purified recombinant enzyme, pH 10.0, 40°C, substrate (R)-alpha-methylbenzylamine and 2-oxobutyrate); Haliangium ochraceum [Zeifman 2019]
- 0.0324 µmol/min/mg (pH 8.0, 30°C, substrate rac-2,2-dimethyl-1-phenylpropan-1-amine, mutant Y59W/Y87L/T231A/P281S/G429A); Ruegeria sp. TM1040 [Weiss 2017]
- 0.041 µmol/min/mg (pH 9.0, 30°C, substrate (R)-1-phenylethylamine, recombinant enzyme mutant M2-3); Bacillus sp. YM-1 [Voss 2020]
- 0.0448 µmol/min/mg (pH 8.0, 30°C, substrate rac-2,2-dimethyl-1-phenylpropan-1-amine, mutant Y59W/Y87L/T231A/G429A); Ruegeria sp. TM1040 [Weiss 2017]
- 0.046 µmol/min/mg (purified recombinant enzyme, pH 7.0, temperature not specified in the publication, substrates (R)-alpha-methylbenzylamine and 2-oxoglutarate); Saccharopolyspora erythraea [Kim 2018]
- 0.046 µmol/min/mg (purified recombinant enzyme, substrates (R)-alpha-methylbenzylamine and 2-oxoglutarate, pH and temperature not specified in the publication); Saccharopolyspora erythraea [Kim 2018]
- 0.0771 µmol/min/mg (pH 8.0, 30°C, substrate rac-2,2-dimethyl-1-phenylpropan-1-amine, mutant Y59W/Y87L/T231A/L382M/G429A); Ruegeria sp. TM1040 [Weiss 2017]
- 0.09 µmol/min/mg (purified recombinant enzyme, pH 7.0, temperature not specified in the publication, substrates (R)-alpha-methylbenzylamine and pyruvate); Saccharopolyspora erythraea [Kim 2018]
- 0.09 µmol/min/mg (purified recombinant enzyme, substrates (R)-alpha-methylbenzylamine and pyruvate, pH and temperature not specified in the publication); Saccharopolyspora erythraea [Kim 2018]
- 0.1 µmol/min/mg (purified recombinant enzyme, pH 9.0, 40°C, substrates (R)-1-phenylethylamine and 3-methyl-3-oxovalerate); Haliangium ochraceum [Bezsudnova 2018]
- 0.12 µmol/min/mg (purified enzyme, pH 10.0, 40°C, substrate 3-methyl-2-oxobutyrate); Haliangium ochraceum [Zeifman 2019]
- 0.12 µmol/min/mg (purified recombinant enzyme, pH 10.0, 40°C, substrate (R)-alpha-methylbenzylamine and 3-methyl-2-oxobutyrate); Haliangium ochraceum [Zeifman 2019]
- 0.135 µmol/min/mg (purified enzyme, pH 10.0, 40°C, substrate 2-oxohexanoate); Haliangium ochraceum [Zeifman 2019]
- 0.135 µmol/min/mg (purified recombinant enzyme, pH 10.0, 40°C, substrate (R)-alpha-methylbenzylamine and 2-oxohexanoate); Haliangium ochraceum [Zeifman 2019]
- 0.15 µmol/min/mg (purified enzyme, pH 10.0, 40°C, substrate 4-methyl-2-oxovalerate); Haliangium ochraceum [Zeifman 2019]
- 0.15 µmol/min/mg (purified recombinant enzyme, pH 10.0, 40°C, substrate (R)-alpha-methylbenzylamine and 4-methyl-2-oxovalerate); Haliangium ochraceum [Zeifman 2019]
- 0.185 µmol/min/mg (pH 9.0, 30°C, substrate (R)-1-phenylethylamine, recombinant enzyme mutant M2-5); Bacillus sp. YM-1 [Voss 2020]
- 0.19 µmol/min/mg (purified enzyme, pH 10.0, 40°C, substrate 3-methyl-2-oxovalerate); Haliangium ochraceum [Zeifman 2019]
- 0.19 µmol/min/mg (purified recombinant enzyme, pH 10.0, 40°C, substrate (R)-alpha-methylbenzylamine and 3-methyl-2-oxovalerate); Haliangium ochraceum [Zeifman 2019]
- 0.23 µmol/min/mg (purified enzyme, pH 10.0, 40°C, substrate 2-oxovalerate); Haliangium ochraceum [Zeifman 2019]
- 0.23 µmol/min/mg (purified recombinant enzyme, pH 10.0, 40°C, substrate (R)-alpha-methylbenzylamine and 2-oxovalerate); Haliangium ochraceum [Zeifman 2019]
- 0.326 µmol/min/mg (pH 9.0, 30°C, substrate (R)-1-phenylethylamine, recombinant enzyme mutant M2-6); Bacillus sp. YM-1 [Voss 2020]

Function:
- enzyme Hoch3033 active site structure and substrate binding. Hoch3033 has changes in the specificity determining key residues, which constitute characteristic sequence motifs, overview; Haliangium ochraceum [Zeifman 2019]
- the mixed type of activity of the enzyme is implemented within the BCAT-like active site. In the active site of the enzyme, substitutions of specificity-determining residues, that are important for substrate binding in canonical BCATs, are observed. These changes result in the loss of activity towards 2-oxoglutarate and increase the affinity towards (R)-alpha-methylbenzylamine. Active structure analysis; Haliangium ochraceum [Zeifman 2019]
- evolution ((R)-selective omega-aminotransferases (R-omegaATs) are variants of aminotransferase group III); Saccharopolyspora erythraea, Bacillus thuringiensis, Evansella cellulosilytica [Kim 2018]
- evolution (the ATA enzyme from Ruegeria sp. TM1040 (Rsp-ATA, PDB ID 3FCR) belongs to the ATAs of fold class I); Ruegeria sp. TM1040 [Weiss 2017]
- evolution (the enzyme belongs to the PLP fold type IV transaminases); Haliangium ochraceum [Bezsudnova 2018]
- evolution (the enzyme belongs to the PLP fold type IV transaminases. PLP fold type IV transaminases include branched-chain amino acid transaminases (BCATs), D-amino acid transaminases, and (R)-amine:pyruvate transaminases); Haliangium ochraceum [Zeifman 2019]
- evolution (the enzyme belongs to the PLP fold type IV transaminases. PLP fold type IV transaminases include branched-chain amino acid transaminases (BCATs), D-amino acid transaminases, and (R)-amine:pyruvate transaminases. It is generally accepted that R-omegaATs are variants of aminotransferase group III. Library screening, phylogenetic analysis. R-omegaAT enzyme secondary structure and structural motifs comparisons, overview. V238I variation is observed among residues in PLP binding site. Val62 and Thr274 are changed to glycine in Bacillus cellulosilyticus R-omegaAT_Bcel and Bacillus thuringiensis R-omegaAT_Bthu among residues in the small binding pocket. H55Y, Y60F, F115Y, E117R, and W184Y variations and deletion of R128 are observed among residues in the large binding pocket. Noticeable variation include the deletion of Arg128 and variation of V62G and T274G); Evansella cellulosilytica, Bacillus thuringiensis, Saccharopolyspora erythraea [Kim 2018]
- evolution (the enzyme is a PLP fold type IV transaminase. PLP fold type IV transaminases include branched-chain amino acid transaminases (BCATs), D-amino acid transaminases, and (R)-amine:pyruvate transaminases. Enzyme Hoch3033 is a transaminases with mixed type of activity. The mixed type of activity of Hoch3033 is implemented within the BCAT-like active site, but in the active site of Hoch3033, substitutions of specificity-determining residues, that are important for substrate binding in canonical BCATs, are observed); Haliangium ochraceum [Zeifman 2019]
- evolution (the enzyme is a PLP fold type IV transaminase. Transaminases of PLP fold type IV are characterized by (R)- or (S)-stereoselective transfer of amino groups, depending on the substrate profile of the enzyme. PLP fold type IV transaminases include branched-chain amino acid transaminases (BCATs), D-amino acid transaminases, and (R)-amine:pyruvate transaminases. A small substrate binding pocket which is a general property for all the omega-TAs known to date); Arthrobacter sp. [Han 2018]
- physiological function (enzyme Hoch3033 is a transaminases with mixed type of activity. The mixed type of activity of Hoch3033 is implemented within the BCAT-like active site, but in the active site of Hoch3033, substitutions of specificity-determining residues, that are important for substrate binding in canonical BCATs, are observed. These changes (H106Y/Y108R) result in the loss of activity towards 2-oxoglutarate and increase the affinity towards (R)-alpha-methylbenzylamine); Haliangium ochraceum [Zeifman 2019]

References:
[Voss 2020] Voss, M.; Xiang, C.; Esque, J.; Nobili, A.; Menke, M.J.; Andre, I.; Hoehne, M.; Bornscheuer, U.T. Creation of (R)-amine transaminase activity within an alpha-amino acid transaminase scaffold (2020), ACS Chem. Biol., 15, 416-424 .
[Zeifman 2019] Zeifman, Y.S.; Boyko, K.M.; Nikolaeva, A.Y.; Timofeev, V.I.; Rakitina, T.V.; Popov, V.O.; Bezsudnova, E.Y. Functional characterization of PLP fold type IV transaminase with a mixed type of activity from Haliangium ochraceum (2019), Biochim. Biophys. Acta, 1867, 575-585 .
[Han 2018] Han, S.; Shin, J. One-pot preparation of D-amino acids through biocatalytic deracemization using alanine dehydrogenase and omega-transaminase (2018), Catal. Lett., 148, 3678-3684 .
[Weiss 2017] Weiss, M.S.; Pavlidis, I.V.; Spurr, P.; Hanlon, S.P.; Wirz, B.; Iding, H.; Bornscheuer, U.T. Amine transaminase engineering for spatially bulky substrate acceptance (2017), ChemBioChem, 18, 1022-1026 .
[Kim 2018] Kim, E.M.; Park, J.H.; Kim, B.G.; Seo, J.H. Identification of (R)-selective omega-aminotransferases by exploring evolutionary sequence space (2018), Enzyme Microb. Technol., 110, 46-52 .
[Bezsudnova 2018] Bezsudnova, E.Y.; Dibrova, D.V.; Nikolaeva, A.Y.; Rakitina, T.V.; Popov, V.O. Identification of branched-chain amino acid aminotransferases active towards (R)-(+)-1-phenylethylamine among PLP fold type IV transaminases (2018), J. Biotechnol., 271, 26-28 .
[Chen 2019] Chen, F.F.; Zhang, Y.H.; Zhang, Z.J.; Liu, L.; Wu, J.P.; Xu, J.H.; Zheng, G.W. An ammonium-formate-driven trienzymatic cascade for omega-transaminase-catalyzed (R)-selective amination (2019), J. Org. Chem., 84, 14987-14993 .